Pathway figure: Schematic representation of the interplay of T7 gp5.5, gp3, E
Paper: Gene 5.5 protein of bacteriophage T7 in complex with Escherichia coli nucleoid protein H-NS and transfer RNA masks transfer RNA priming in T7 DNA replication. Bin Zhu, et al. Proc Natl Acad Sci U S A. 2012 May 22;109(21):8050-8055. PMC3361414, F5
Candidate Homo sapiens genes, from OCR of the figure and alias matching: GP6, SSB, MT-TA, GP5

Caption: Schematic representation of the interplay of T7 gp5.5, gp3, E. coli H-NS, and tRNA in cells infected with phage T7. (A) After infection of E. coli by T7 the gene 3 endonuclease and gene 6 exonuclease degrade the E. coli genome to provide dNMPs for T7 DNA synthesis. T7 gp5 binds tightly to the abundant host thioredoxin to acquire processivity. The gp5/trx complex along with the gp4 helicase-primase and the gene 2.5 ssDNA binding protein form a replisome that mediates coordinated DNA synthesis. The degradation of the host genome releases the histone-like H-NS, which in turn can bind to the phage DNA, inhibiting DNA replication. However, the abundant gp5.5 binds to another abundant component in E. coli, tRNA, and acquires a high affinity for H-NS, resulting in a gp5.5/tRNA/H-NS complex. Thus, the excess H-NS is sequestered by gp5.5, eliminating its binding to T7 DNA. The short primers, synthesized by T7 primase, at the 5′ termini of Okazaki fragments are removed by gp6, and the Okazaki fragments are ligated. (B) In the absence of a functioning DNA primase an alternative pathway for priming of the lagging strand DNA polymerase is required. Suppressor mutations arise within gene 5.5 that deplete the pool of gp5.5. As a consequence, the pool of tRNA is not reduced. The similarity of the 3′ terminus of many tRNAs to the tetraribonucleotides synthesized by the T7 primase allows them to function as primers. The tRNA primed DNA structure, however, is a target for gp3 endonuclease. Some suppressors therefore also contain mutations in gene 3 that reduce the activity of gp3.
